Candidate Homo sapiens genes, from OCR of the figure and alias matching: LOX, AOC2, AOC3

Caption: DEGs expression pattern diagram of JA biosynthetic pathway in mustard leaves after beet armyworm larvae chewing. Expression data are plotted as log2FC values. LOX, lipoxygenase; AOS, allene oxide synthase; AOC, allene oxide cyclase; OPR3, OPDA reductase 3; OPCL1, OPC-8:0-CoA ligase 1; KAT, 3-ketoacyl-CoA thiolase; MFP, multifunctional protein; ACX, acyl-CoA oxidase
Paper: Transcriptome Dynamics of Brassica juncea Leaves in Response to Omnivorous Beet Armyworm (Spodoptera exigua, Hübner). Rui Xia, et al. Int J Mol Sci. 2023 Dec;24(23). PMC10706706, F6
Pathway figure: DEGs expression pattern diagram of JA biosynthetic pathway in mustard leaves after beet armyworm larvae chewing
